Possible Homo sapiens genes, matched automatically to the figure's text: AUTS2, RAC1, ELMO2, PCGF3, PCGF5, CDC42, ST3GAL5, CACNA1C, CAMK2B, MDGA1
Possible Mus musculus genes, matched automatically to the figure's text: Auts2, Rac1, Elmo2, Pcgf3, Pcgf5, Cdc42, ac, St3gal5, Cacna1c, Camk2b, Mdga1

Caption: Summary of the molecular and cellular functions of AUTS2 in neurodevelopment: (A) Cytoplasmic AUTS2 activates the Rac1 signaling pathway via P-Rex1 and Elmo2/Dock180 complex, promoting neuronal migration and neurite extension. In contrast, AUTS2 inhibits Cdc42 activities to suppress filopodia formation. (B–D) In cell nuclei, AUTS2 activates gene transcription through histone modification by interacting with the PRC1 complex (B). AUTS2 represses the monoubiquitylation activity of RING1B by recruiting CK2 while promoting histone acetylation via P300. (C) AUTS2 controls neuronal differentiation from mouse embryonic stem cells (mESCs) through transcriptional activation of the sphingolipid-producing enzyme gene, St3gal5. In mESC, AUTS2 expression is repressed by globo-series glycosphingolipids generated from Gb3 synthase, Gb3S. (D) AUTS2 modulates the E/I balance by limiting the number of excitatory synapses. Loss of Auts2 leads to increased dendritic spine formation, disturbing the E/I balance within neural circuits. AUTS2 regulates the expression of the gene related to synapse development and functions. Moreover, Auts2 mutant mice display behavioral abnormalities in social interaction, vocal communication, cognition, and motor skills. Illustration created with BioRender.com.
Paper: AUTS2 Gene: Keys to Understanding the Pathogenesis of Neurodevelopmental Disorders. Kei Hori, et al. Cells. 2022 Jan;11(1):11. PMC8750789, F2
Pathway figure: AUTS2 Gene: Keys to Understanding the Pathogenesis of Neurodevelopmental Disorders
